Curated chemical-gene interactions, Comparative Toxicogenomics Database
Organism: Homo sapiens

Interactions in context:
- [ALDH1A1 protein co-treated with NAD] results in increased oxidation of the compound (PMID 10856427)
- ALDH1A1 results in increased oxidation of the compound (PMID 8662658)
- [ALDH3A1 protein co-treated with NADP] results in increased oxidation of the compound (PMID 10856427)
- [ALDH3A1 protein co-treated with NAD] results in increased oxidation of the compound (PMID 10856427)

Compound: aldophosphamide (MeSH C006446)
